MNXR183986: reaction in the MetaNetX namespace

Reaction: Glycosides (MNXM1100993) + beta-D-fructose (MNXM1364098) = a beta-D-fructofuranoside (MNXM736099) + H2O (WATER)
Not balanced or not checked.

The same reaction in each source database:
- ModelSEED rxn41334: H2O + Beta-D-Fructofuranosides = beta-D-Fructose + Glycosides
